Organism: Mus musculus

Receptors in cell-cell communication lists:
Trpm3 (Transient receptor potential cation channel subfamily M member 3): listed by MEBOCOST; metabolite receptor; channel

Ligand: Sphingosine